L-arginine biosynthesis I (via L-ornithine) in Acinetobacter baylyi ADP1
Subsystem of OptFlux repository model iAbaylyiV4, a genome-scale metabolic model of Acinetobacter baylyi ADP1. It holds 8 reactions and 11 genes.
The model file names no subsystems; reactions are grouped by the subsystem or pathway that their identifiers have in BiGG, VMH, KEGG or MetaCyc, so a group may be only a fragment of its pathway.

1. argininosuccinate synthase
   citrulline + l-aspartate + atp <-> amp + pyrophosphate + l-arginino-succinate  (cytosol)
   Genes: argG

2. argininosuccinate lyase
   l-arginino-succinate <-> fumarate + l-arginine  (cytosol)
   Genes: argH

3. carbamoyl-phosphate synthase (glutamine-hydrolysing)
   hco3- + h+ + l-glutamine + h2o + 2 atp -> phosphate + l-glutamate + carbamoyl-phosphate + 2 adp  (cytosol)
   Genes: carB and carA

4. amino-acid n-acetyltransferase
   l-glutamate + acetyl-coa <-> n-acetyl-l-glutamate + coenzyme a  (cytosol)
   Genes: argJ or argA

5. acetylglutamate kinase
   n-acetyl-l-glutamate + atp <-> n-acetylglutamyl-phosphate + adp  (cytosol)
   Genes: argB

6. n-acetyl-gamma-glutamyl-phosphate reductase
   n-acetylglutamyl-phosphate + nadph <-> phosphate + n-acetylglutamate semialdehyde + nadp  (cytosol)
   Genes: argC

7. acetylornithine aminotransferase
   l-glutamate + n-acetylglutamate semialdehyde <-> 2-oxoglutarate + n-alpha-acetylornithine  (cytosol)
   Genes: ACIAD_RS05665 or ACIAD_RS05905

8. acetylornithine deacetylase
   n-alpha-acetylornithine + h2o -> l-ornithine + acetate  (cytosol)
   Genes: argE